AMY1A (amylase, alpha 1A (salivary))
Signalling relations curated in SPIKE. Organism: Homo sapiens.

- Interacts with: CDK2AP1 (Y2H) [PMID 17145710, 17353931]; MUC7 (Y2H) [PMID 17145710]